# beta-1,2-mannobiose phosphorylase / 1,2-beta-oligomannan phosphorylase
KEGG ortholog K20885
EC: 2.4.1.339, 2.4.1.340

Reactions catalysed:
1,2-beta-Oligomannan(n) + Orthophosphate <=> 1,2-beta-Oligomannan(n-1) + D-Mannose 1-phosphate (R11397)
beta-1,2-Mannobiose + Orthophosphate <=> D-Mannose + D-Mannose 1-phosphate (R11398)

Functional classification:
KEGG Orthology (KO) > Not Included in Pathway or Brite > Unclassified: metabolism > Enzymes with EC numbers
Enzymes > 2. Transferases > 2.4  Glycosyltransferases > 2.4.1  Hexosyltransferases > 2.4.1.339  beta-1,2-mannobiose phosphorylase
Enzymes > 2. Transferases > 2.4  Glycosyltransferases > 2.4.1  Hexosyltransferases > 2.4.1.340  1,2-beta-oligomannan phosphorylase

Cross-references:
CAZy: GH130

References:
Chiku K et al. Discovery of two beta-1,2-mannoside phosphorylases showing different chain-length specificities from Thermoanaerobacter sp. X-514. PLoS One 9:e114882 (2014) doi:10.1371/journal.pone.0114882
Tsuda T et al. Characterization and crystal structure determination of beta-1,2-mannobiose phosphorylase from Listeria innocua. FEBS Lett 589:3816-21 (2015) PMID:26632508 [EC:2.4.1.339]
